Pathway figure: Significance of bioactive sphingolipids in neurodegeneration
Paper: The Cross-Talk Between Sphingolipids and Insulin-Like Growth Factor Signaling: Significance for Aging and Neurodegeneration. Henryk Jęśko, et al. Mol Neurobiol. 2019;56(5):3501-3521. PMC6476865, Fig. 5

Caption: The significance of bioactive sphingolipids in neurodegeneration. The ‘sphingolipid rheostat’ model assumes antagonistic roles of ceramide and S1P in the regulation of cellular survival and death. Although exceptions have been identified, the tendency towards accumulation of ceramide and reduced levels of S1P still should generate strong neurodegenerative impulse. Potential downstream mechanisms include not only inhibition of survival signaling mostly mediated by the PI3K-Akt pathway, but also modulation of AβPP metabolism, and alteration of S1PR-dependent immune response—the latter capable of exerting either beneficial (Aβ clearance) or detrimental outcome (damage to neurons). symbol denotes the ambiguous role of immune activation in neurodegenerative disorders (clearance of extracellular aggregates of misfolded proteins and debris from dying cells vs. creation of neurotoxic environment that accelerates the loss of neuronal connectivity and ultimately death of further neurons). S1P is known to modulate the immune response, but the possible outcome of the resulting reaction in the diseased brain is highly unclear
